The Cholesterol Uptake Protein (ChUP) or Double Stranded RNA Uptake Family (TC 1.A.79)
============================================================

Transporter Classification Database family. Class 1: Channels/Pores; subclass 1.A: α-Type Channels.

The Cholesterol Uptake Protein (ChUP) or Double Stranded RNA Uptake Family

When dsRNA is injected into C. elegans, it spreads to silence gene expression throughout the animal and in its progeny. This phenomenon is termed RNA interference (RNAi) and has been observed in plants and nematodes. SID-1 is a 776 aa residue integral membrane C. elegans protein with a 400 aa extracelular N-terminal domain and a C-terminal domain of 11 putative TMSs that mediates passive dsRNA transport into cells. However, export of RNA silencing from C. elegans tissues does not require SID-1 (Jose et al., 2009). A 9 TMS model with two regions that dip into the membrane from the external side has been proposed (Feinberg and Hunter, 2003). Several distant but probable paralogues of SID-1 are found in C. elegans, and mammals contain SID-1 homologues. It has been shown that a human SID-1 homologue enhances siRNA uptake and gene silencing (Duxbury et al., 2005). A homologue could not be identified encoded within the genome of Drosophila melanogaster or in other organisms.

The human SID-1 homologue FLJ20174 localizes to the cell plasma membrane and enhances uptake of small interfering RNA (siRNA). This results in increased siRNA-mediated gene silencing efficacy. Thus, overexpression enhances siRNA internalization in mammalian cells. The N-terminal extracellular domain of human SID-1 has been characterized (Pratt et al., 2012). It is glycosylated and forms a compact, globular tetramer. It may control access of dsRNA to the transmembrane pore. SID-1 is a dsRNA-selective dsRNA-gated channel (Shih and Hunter, 2011). Both single- and double-stranded (ss and ds)RNA, such as hairpin RNA and pre-microRNA, can be transported by SID-1.

Survival of C. elegans depends on the dietary absorption of sterols present in the environment. Valdes et al. (2012) provided evidence that Cholesterol Uptake Protein-1 (ChUP-1) (ZK721; tag-130) is involved in dietary cholesterol uptake in C. elegans. Animals lacking ChUP-1 showed hypersensitivity to cholesterol limitation and were unable to uptake cholesterol. A ChUP-1-GFP fusion protein colocalized with cholesterol-rich vesicles, endosomes and lysosomes as well as the plasma membrane. A direct interaction was found between the cholesterol analog DHE and the transmembrane 'cholesterol recognition/interaction amino acid consensus' (CRAC) motif present in C. elegans ChUP-1. In-silico analysis identified two mammalian homologues of ChUP-1. CRAC motifs are conserved in mammalian ChUP-1 homologues (Valdes et al., 2012).

Single-stranded oligonucleotides (ssOligos) are efficiently taken up by living cells without the use of transfection reagents. This phenomenon, called 'gymnosis', enables the sequence-specific silencing of target genes. Several antisense ssOligos are used for the treatment of human diseases. Systemic RNA interference deficient-1 (SID-1) transmembrane family 2 (SIDT2), a mammalian ortholog of the Caenorhabditis elegans double-stranded RNA channel SID-1, mediates gymnosis. Takahashi et al. 2017 showed that the uptake of naked ssOligos into cells is downregulated by knockdown of SIDT2, and it inhibited the effect of antisense RNA mediated by gymnosis. Overexpression of SIDT2 enhanced the uptake of naked ssOligos into cells, while a single amino acid mutation in SIDT2 abolished this effect. Thus, SIDT2 mediates extra- and intracellular RNA transport.

Sidt2, is a highly glycosylated multichannel lysosomal transmembrane protein. Sidt2 can maintain the normal morphology of lysosomes and help stabilize them from the acidic pH environment within (Song et al. 2022). As a receptor/transporter, it binds and transports nucleic acids and mediates the uptake and degradation of RNA and DNA by the lysosome. During glucose metabolism, deletion of Sidt2 can cause an increase in fasting blood glucose and the impairment of grape tolerance, which is closely related to the secretion of insulin. During lipid metabolism, the loss of Sidt2 causes hepatic steatosis and lipid metabolism disorders and can also play a role in signal regulation and transport. Song et al. 2022 reviewed the function of Sidt2, focusing on its role in glucose and lipid metabolism, autophagy and nucleotide (DNA/RNA) transport.

Transport reactions believed to be catalyzed by SID-1 and ChUP1 are:

dsRNA (out) ⇌ dsRNA (in)

Cholesterol (out) ⇌ Cholesterol (in)

A transport reaction believed to be catalyzed by SIDT2 of mammals is:

ssRNAout (oligonucleoties) ⇌ ssRNAin (oligonucleotides)